UMP biosynthesis via de novo pathway in Fusobacterium nucleatum subsp. nucleatum (strain ATCC 25586 / DSM 15643 / BCRC 10681 / CIP 101130 / JCM 8532 / KCTC 2640 / LMG 13131 / VPI 4355)

Class: Pyrimidine metabolism

Sub-pathway: (S)-dihydroorotate from bicarbonate
Step 1 of 3: Carbamoyl phosphate synthase small chain, gene carA (FN0421), UniProt Q8RG87, EC 6.3.5.5
  hydrogencarbonate + L-glutamine + 2 ATP + H2O = carbamoyl phosphate + L-glutamate + 2 ADP + phosphate + 2 H(+) [RHEA:18633]
  L-glutamine + H2O = L-glutamate + NH4(+) [RHEA:15889]
  Function: Small subunit of the glutamine-dependent carbamoyl phosphate synthetase (CPSase). CPSase catalyzes the formation of carbamoyl phosphate from the ammonia moiety of glutamine, carbonate, and phosphate donated by ATP, constituting the first step of 2 biosynthetic pathways, one leading to arginine and/or urea and the other to pyrimidine nucleotides. The small subunit (glutamine amidotransferase) binds and cleaves glutamine to supply the large subunit with the substrate ammonia.
  Evidence for the pathway: by sequence model
Step 1 of 3: Carbamoyl phosphate synthase large chain, gene carB (FN0422), UniProt Q8RG86, EC 6.3.4.16, 6.3.5.5
  hydrogencarbonate + L-glutamine + 2 ATP + H2O = carbamoyl phosphate + L-glutamate + 2 ADP + phosphate + 2 H(+) [RHEA:18633]
  hydrogencarbonate + NH4(+) + 2 ATP = carbamoyl phosphate + 2 ADP + phosphate + 2 H(+) [RHEA:18029]
  Cofactors: Mg(2+), Mn(2+)
  Function: Large subunit of the glutamine-dependent carbamoyl phosphate synthetase (CPSase). CPSase catalyzes the formation of carbamoyl phosphate from the ammonia moiety of glutamine, carbonate, and phosphate donated by ATP, constituting the first step of 2 biosynthetic pathways, one leading to arginine and/or urea and the other to pyrimidine nucleotides. The large subunit (synthetase) binds the substrates ammonia (free or transferred from glutamine from the small subunit), hydrogencarbonate and ATP and carries out an ATP-coupled ligase reaction, activating hydrogencarbonate by forming carboxy phosphate which reacts with ammonia to form carbamoyl phosphate.
  Evidence for the pathway: by sequence model
Step 2 of 3: Aspartate carbamoyltransferase catalytic subunit, gene pyrB (FN0419), UniProt Q8RG89, EC 2.1.3.2
  carbamoyl phosphate + L-aspartate = N-carbamoyl-L-aspartate + phosphate + H(+) [RHEA:20013]
  Evidence for the pathway: by sequence model
Step 3 of 3: Dihydroorotase, gene pyrC (FN0420), UniProt Q8RG88, EC 3.5.2.3
  (S)-dihydroorotate + H2O = N-carbamoyl-L-aspartate + H(+) [RHEA:24296]
  Cofactors: Zn(2+)
  Evidence for the pathway: by sequence model

Sub-pathway: orotate from (S)-dihydroorotate (NAD(+) route)
Step 1 of 1: Dihydroorotate dehydrogenase B (NAD(+)), catalytic subunit, gene pyrD (FN0424), UniProt Q8RG85, EC 1.3.1.14
  (S)-dihydroorotate + NAD(+) = orotate + NADH + H(+) [RHEA:13513]
  Cofactors: FMN
  Location: Cytoplasm
Step 1 of 1: Dihydroorotate dehydrogenase B (NAD(+)), electron transfer subunit, gene pyrK (FN0423), UniProt P58884
  Cofactors: [2Fe-2S] cluster, FAD
  Function: Responsible for channeling the electrons from the oxidation of dihydroorotate from the FMN redox center in the PyrD type B subunit to the ultimate electron acceptor NAD(+).
  Evidence for the pathway: by sequence model

Sub-pathway: UMP from orotate
Step 1 of 2: Orotate phosphoribosyltransferase, gene pyrE (FN0427), UniProt P58856, EC 2.4.2.10
  orotidine 5'-phosphate + diphosphate = orotate + 5-phospho-alpha-D-ribose 1-diphosphate [RHEA:10380]
  Cofactors: Mg(2+)
  Function: Catalyzes the transfer of a ribosyl phosphate group from 5-phosphoribose 1-diphosphate to orotate, leading to the formation of orotidine monophosphate (OMP).
  Evidence for the pathway: by sequence model
Step 2 of 2: Orotidine 5'-phosphate decarboxylase, gene pyrF (FN0426), UniProt Q8RG83, EC 4.1.1.23
  orotidine 5'-phosphate + H(+) = UMP + CO2 [RHEA:11596]
  Evidence for the pathway: by sequence model
